CSNK1G2: pathway-derived functional interactions
Reactome functional interaction network. Organism: Homo sapiens.

- CSNK1G2 acts on [activation] FOXO1, GLI2, SFN, TP53, YWHAB, YWHAE, YWHAG, YWHAH, YWHAQ, YWHAZ.
- CSNK1G2 acts on [catalysis, same complex] APC, APC2, AXIN1, CTNNB1, PPP2CB, PPP2R5A, PPP2R5B, PPP2R5C, PPP2R5D, PPP2R5E.
- CSNK1G2 acts on [catalysis] CERT1, DVL1, DVL2, DVL3, FZD1, FZD2, LRP5, LRP6, WNT1, WNT3A, WNT8A, WNT8B.
- CSNK1G2 acts on and is acted on by [catalysis, same complex] GSK3B.
- CSNK1G2 acts on and is inhibited (-) by [catalysis, inhibition] ARR3, ARRB1, ARRB2, SAG.
- CSNK1G2 is functionally linked, without direction, to [same complex, shared input] BTRC, FBXW11.
- CSNK1G2 is functionally linked, without direction, to [same reaction] PRKACA.
- CSNK1G2 is inhibited by (-) [inhibition] CSNK2A2, CSNK2A3.